Pathway figure: PolyQ-HTT impairs autophagy
Paper: Primary cilia and autophagic dysfunction in Huntington's disease. M Kaliszewski, et al. Cell Death Differ. 2015 Sep;22(9):1413-1424. PMC4532781, F1
Candidate Homo sapiens genes, from OCR of the figure and alias matching: ROCK1, MTOR, ATG4B, HTT, HAP1

Caption: PolyQ-HTT impairs autophagy. (a) Nutrient deprivation induces macroautophagy, whereas activated mTOR acts as a major suppressor of this pathway. Upon nutrient deprivation, ROCK1 promotes autophagy by phosphorylating Beclin-1, a key regulator of autophagy. Beclin-1 orchestrates recruitment of additional ATG proteins required for autophagosome formation. The first stage of macroautophagy is formation of the double-membraned autophagosome. Small membrane structures called isolation membranes elongate and surround proteins or organelles destined for degradation. LC3 complexes associate with the isolation membrane early in autophagy. LC3 aids cargo sequestration through interaction with p62, a receptor essential for targeting polyubiquitinated cargo to the autophagosome. Autophagosomes colocalize with HTT and HAP1, enabling dynein-mediated retrograde transport toward the lysosome-enriched cell body. ATG4B cleaves LC3 from the outer autophagosome membrane, allowing fusion with lysosomes and cargo degradation by hydrolytic enzymes. Chaperone-mediated autophagy (CMA) acts upon protein substrates that contain pentapeptide amino-acid targeting sequences biochemically related to KFERQ. Chaperones, including HSC70, deliver misfolded proteins to lysosomes, where a membrane receptor complex containing lysosome-associated membrane protein 2 A (LAMP2A) recognizes and translocates cargo into the lysosomal lumen for degradation. (b) PolyQ-HTT impairs autophagy pathways through aberrant protein interactions. PolyQ-HTT sequesters mTOR, increasing autophagy induction. PolyQ-HTT sequesters Beclin-1, impairing autophagosome formation. PolyQ-HTT binds p62, disrupting LC3 interaction and causing cargo recognition defects with assembly of empty autophagosomes. PolyQ-HTT disrupts retrograde microtubule-based transport through interaction with HAP1 and dynein/dynactin. Autophagosome transport to the cell body is hindered, resulting in formation of fewer autolysosomes and decreasing overall autophagic degradation. CMA is also impaired in HD; polyQ-HTT sequesters the HSC70 chaperone that is important for transporting cargo to lysosomes. PolyQ-HTT also directly interacts with LAMP2A of the lysosomal membrane translocation complex, preventing the transport of cargo into lysosomes
